Organism: Homo sapiens
Source: CollecTRI2
Regulator class: candidate transcription cofactor
Content: signed links from curated resources and from text mining of abstracts (ExTRI2); counts in brackets are statements of an increase or a decrease

Activated targets (16):
- ABCB1 (ATP binding cassette subfamily B member 1): ExTRI2; PMID 37594126
- CASP3 (caspase 3): ExTRI2 (2 up, 0 down); PMID 35722410
- CXCL11 (C-X-C motif chemokine ligand 11): ExTRI2 (2 up, 0 down); PMID 35381326
- GPI (glucose-6-phosphate isomerase): ExTRI2; PMID 36181462
- HK2 (hexokinase 2): ExTRI2; PMID 36181462
- KLF1 (KLF transcription factor 1): ExTRI2; PMID 37471637
- KRT17 (keratin 17): ExTRI2; PMID 37625827
- OTUB2 (OTU deubiquitinase, ubiquitin aldehyde binding 2): ExTRI2 (2 up, 0 down); PMID 37334762
- PGK1 (phosphoglycerate kinase 1): ExTRI2; PMID 36181462
- RENBP (renin binding protein): ExTRI2; PMID 37551785
- RNF5 (ring finger protein 5): ExTRI2 (2 up, 0 down); PMID 38150369
- SIN3A (SIN3 transcription regulator family member A): ExTRI2; PMID 37471637
- SMAD2 (SMAD family member 2): ExTRI2; PMID 36715115
- STYK1 (STY kinase 1): ExTRI2; PMID 36147665
- TAL1 (TAL bHLH transcription factor 1, erythroid differentiation factor): ExTRI2; PMID 26575292, 28545085
- TGFB1 (transforming growth factor beta 1): ExTRI2; PMID 36715115

Repressed targets (5):
- SMARCC1 (SWI/SNF related BAF chromatin remodeling complex subunit C1): ExTRI2 (0 up, 3 down); PMID 31020615
- MYD88 (MYD88 innate immune signal transduction adaptor): ExTRI2; PMID 34842457
- CDH2 (cadherin 2): ExTRI2; PMID 19542301
- HES1 (hes family bHLH transcription factor 1): ExTRI2 (1 up, 1 down); PMID 17283045
- GATA2 (GATA binding protein 2): ExTRI2; PMID 37537343

Targets with no sign in the literature, given a positive sign by the database's default rules (9):
- RUNX1 (RUNX family transcription factor 1): ExTRI2; PMID 26575292
- METTL3 (methyltransferase 3, N6-adenosine-methyltransferase complex catalytic subunit): ExTRI2; PMID 37842565
- UBA6 (ubiquitin like modifier activating enzyme 6): ExTRI2; PMID 34951345
- DLG3 (discs large MAGUK scaffold protein 3): ExTRI2; PMID 37963207
- TMBIM6 (transmembrane BAX inhibitor motif containing 6): ExTRI2; PMID 33637103
- XIST (X inactive specific transcript): ExTRI2; PMID 27602518
- CCNB1 (cyclin B1): ExTRI2; PMID 37909116
- MPL (MPL proto-oncogene, thrombopoietin receptor): ExTRI2; PMID 26575292, 25468569
- GATA1 (GATA binding protein 1): ExTRI2; PMID 26575292

Regulator: RBM15 (RNA binding motif protein 15)
